Organism: Arabidopsis thaliana
Source: PlantGSEA

Genes (34):
- ALPHA DOX2 (alpha dioxygenase)
- ANNAT3 (annexin 3)
- ARPN (plantacyanin)
- AT1G22440 (Zinc-binding alcohol dehydrogenase family protein)
- AT1G47400 (uncharacterized protein)
- AT1G53870 (LURP-one-like protein (DUF567))
- AT1G67330 (glucuronoxylan 4-O-methyltransferase-like protein (DUF579))
- AT1G73600 (S-adenosyl-L-methionine-dependent methyltransferases superfamily protein)
- AT2G25200 (hypothetical protein (DUF868))
- AT2G36690 (2-oxoglutarate (2OG) and Fe(II)-dependent oxygenase superfamily protein)
- AT3G19550 (glutamate racemase)
- AT3G28220 (TRAF-like family protein)
- AT3G52070 (RNA/RNP complex-1-interacting phosphatase)
- AT3G55840 (Hs1pro-1 protein)
- AT3G56360 (uncharacterized protein)
- AT4G29780 (nuclease)
- AT4G36700 (RmlC-like cupins superfamily protein)
- AT5G05250 (uncharacterized protein)
- AT5G47330 (alpha/beta-Hydrolases superfamily protein)
- AT5G48430 (Eukaryotic aspartyl protease family protein)
- ATL15 (RING/U-box superfamily protein)
- BT5 (BTB and TAZ domain protein 5)
- CCS (copper chaperone for SOD1)
- CKX4 (cytokinin oxidase 4)
- COR47 (cold-regulated 47)
- CSD1 (copper/zinc superoxide dismutase 1)
- CSD2 (copper/zinc superoxide dismutase 2)
- cwINV6 (6-&1-fructan exohydrolase)
- DGAT3 (diacylglycerol acyltransferase)
- GA3OX1 (gibberellin 3-oxidase 1)
- NAS1 (nicotianamine synthase 1)
- OPT3 (oligopeptide transporter)
- PAL3 (phenyl alanine ammonia-lyase 3)
- UGT71C2 (UDP-glucosyl transferase 71C2)

Gene set: MARCHIVE_1W_PNP-P-PNP+P_DN
Down-regulated by pnp1-1 -P vs pnp1-1 +P in one week (Table S4 PubmedID:19710229)
Collection: Literature
